Relations between molecules in a Saccharomyces cerevisiae pathway from KEGG.
These relations were computed from reaction records, so a cited paper may support only one of the underlying steps.

S-adenosyl-L-methionine is used to produce S-adenosyl-L-homocysteine [PMID 1508200, 2686980, 3057511, 3346227, 7989373, 8674114 and 124 more]; N(pros)-methyl-L-histidine.
L-histidine is used to produce N(pros)-methyl-L-histidine, S-adenosyl-L-homocysteine.
L-histidinol is used to produce L-histidinal.
L-histidinol phosphate is used to produce L-histidinol.
Each of L-glutamine, 5-[(5-phospho-1-deoxy-D-ribulos-1-ylimino)methylamino]-1-(5-phospho-beta-D-ribosyl)imidazole-4-carboxamide is used to produce AICA ribonucleotide, D-erythro-1-(imidazol-4-yl)glycerol 3-phosphate, L-glutamic acid.
1-(5-phospho-beta-D-ribosyl)-5-[(5-phospho-beta-D-ribosylamino)methylideneamino]imidazole-4-carboxamide is used to produce 5-[(5-phospho-1-deoxy-D-ribulos-1-ylimino)methylamino]-1-(5-phospho-beta-D-ribosyl)imidazole-4-carboxamide.
1-(5-phospho-beta-D-ribosyl)-5'-AMP is used to produce 1-(5-phospho-beta-D-ribosyl)-5-[(5-phospho-beta-D-ribosylamino)methylideneamino]imidazole-4-carboxamide.
imidazole-4-acetaldehyde is used to produce imidazol-4-ylacetic acid.
L-histidinal is used to produce L-histidine.
1-methylimidazole-4-acetaldehyde is used to produce 1-methyl-4-imidazoleacetic acid.
1-(5-phospho-beta-D-ribosyl)-ATP is used to produce 1-(5-phospho-beta-D-ribosyl)-5'-AMP.
S-adenosyl-L-methionine reacts with L-histidine.
L-glutamine reacts with 5-[(5-phospho-1-deoxy-D-ribulos-1-ylimino)methylamino]-1-(5-phospho-beta-D-ribosyl)imidazole-4-carboxamide.

Genes (0): 
Small molecules (19): 1-(5-phospho-beta-D-ribosyl)-5'-AMP; 1-(5-phospho-beta-D-ribosyl)-5-[(5-phospho-beta-D-ribosylamino)methylideneamino]imidazole-4-carboxamide; 1-(5-phospho-beta-D-ribosyl)-ATP; 1-methyl-4-imidazoleacetic acid; 1-methylimidazole-4-acetaldehyde; 5-[(5-phospho-1-deoxy-D-ribulos-1-ylimino)methylamino]-1-(5-phospho-beta-D-ribosyl)imidazole-4-carboxamide; AICA ribonucleotide; D-erythro-1-(imidazol-4-yl)glycerol 3-phosphate; L-glutamic acid; L-glutamine; L-histidinal; L-histidine; L-histidinol; L-histidinol phosphate; N(pros)-methyl-L-histidine; S-adenosyl-L-homocysteine; S-adenosyl-L-methionine; imidazol-4-ylacetic acid; imidazole-4-acetaldehyde

Pathway: Histidine metabolism
Linked maps: Aminoacyl-tRNA biosynthesis; Pentose phosphate pathway; Purine metabolism